Text mining of the figure suggests these Homo sapiens genes: CYP17A1, EGFR, AR, MTOR

Caption: Drug targets in AR signaling pathway.
Paper: AR Signaling in Breast Cancer. Bilal Rahim, et al. Cancers (Basel). 2017 Mar;9(3):21. PMC5366816, F2
Pathway figure: Drug targets in AR signaling pathway
